Curated chemical-gene interactions, Comparative Toxicogenomics Database
Organism: Rattus norvegicus

Interactions in context:
- the compound inhibits the reaction [Bleomycin results in increased expression of ACTA2 protein] (PMID 37163307)
- the compound inhibits the reaction [Bleomycin results in increased expression of ATF4 protein] (PMID 37163307)
- the compound inhibits the reaction [Bleomycin results in increased expression of CASP9 protein] (PMID 37163307)
- the compound inhibits the reaction [Bleomycin results in decreased activity of CAT protein] (PMID 37163307)
- the compound inhibits the reaction [Bleomycin results in increased expression of COL1A2 protein] (PMID 37163307)
- the compound inhibits the reaction [Bleomycin results in increased expression of DDIT3 protein] (PMID 37163307)
- the compound inhibits the reaction [Bleomycin results in increased expression of FN1 protein] (PMID 37163307)
- the compound inhibits the reaction [Bleomycin results in increased expression of HSPA5 protein] (PMID 37163307)
- the compound inhibits the reaction [Bleomycin results in increased expression of TGFB1 protein] (PMID 37163307)

Effects on cell and tissue processes:
- the compound inhibits the reaction [[Bleomycin affects 4-hydroxyproline metabolic process] which results in increased abundance of Hydroxyproline], in Lung (PMID 37163307)
- the compound inhibits the reaction [[Bleomycin affects ATP metabolic process] which results in decreased abundance of Adenosine Triphosphate], in Lung (PMID 37163307)
- the compound inhibits the reaction [Bleomycin results in increased collagen fibril organization], in Lung (PMID 37163307)
- the compound inhibits the reaction [[Bleomycin results in increased detection of oxidative stress] which results in increased abundance of Malondialdehyde], in Lung (PMID 37163307)
- the compound inhibits the reaction [Bleomycin results in decreased mitochondrial DNA replication], in Lung, Mitochondria (PMID 37163307)
- the compound inhibits the reaction [[Bleomycin affects reactive oxygen species metabolic process] which results in increased abundance of Reactive Oxygen Species], in Lung (PMID 37163307)
- the compound inhibits the reaction [Bleomycin results in decreased superoxide dismutase activity], in Lung (PMID 37163307)

Compound: pachymic acid (MeSH C102487)
